# GDP-D-mannose + N,N'-Chitobiosyldiphosphodolichol <=> GDP + G00003
KEGG reaction R05972

[Equation]
GDP-D-mannose + N,N'-Chitobiosyldiphosphodolichol <=> GDP + G00003

[Pathways]
- N-Glycan biosynthesis (map00510)
- Various types of N-glycan biosynthesis (map00513)
- Metabolic pathways (map01100)

[Modules]
- N-glycan precursor biosynthesis (M00055)

[Enzymes]
- chitobiosyldiphosphodolichol beta-mannosyltransferase (EC 2.4.1.142)

[Orthologs]
- beta-1,4-mannosyltransferase (ALG1, K03842): human ALG1; budding yeast ALG1; Arabidopsis AT1G16570

[Comment]
- Same as: R04502
